Peptidoglycan biosynthesis in Rubrobacter xylanophilus (strain DSM 9941 / JCM 11954 / NBRC 16129 / PRD-1)

Class: Cell wall biogenesis

Member: Phospho-N-acetylmuramoyl-pentapeptide-transferase, gene mraY (Rxyl_1496), UniProt Q1AVX0, EC 2.7.8.13
  UDP-N-acetyl-alpha-D-muramoyl-L-alanyl-gamma-D-glutamyl-meso-2,6-diaminopimeloyl-D-alanyl-D-alanine + di-trans,octa-cis-undecaprenyl phosphate = di-trans,octa-cis-undecaprenyl diphospho-N-acetyl-alpha-D-muramoyl-L-alanyl-D-glutamyl-meso-2,6-diaminopimeloyl-D-alanyl-D-alanine + UMP [RHEA:28386]
  Cofactors: Mg(2+)
  Location: Cell membrane; Multi-pass membrane protein
  Function: Catalyzes the initial step of the lipid cycle reactions in the biosynthesis of the cell wall peptidoglycan: transfers peptidoglycan precursor phospho-MurNAc-pentapeptide from UDP-MurNAc-pentapeptide onto the lipid carrier undecaprenyl phosphate, yielding undecaprenyl-pyrophosphoryl-MurNAc-pentapeptide, known as lipid I.
  Evidence for the pathway: by sequence model
Member: UDP-N-acetylenolpyruvoylglucosamine reductase, gene murB (Rxyl_2807), UniProt Q1ASA8, EC 1.3.1.98
  UDP-N-acetyl-alpha-D-muramate + NADP(+) = UDP-N-acetyl-3-O-(1-carboxyvinyl)-alpha-D-glucosamine + NADPH + H(+) [RHEA:12248]
  Cofactors: FAD
  Location: Cytoplasm
  Function: Cell wall formation.
  Evidence for the pathway: by sequence model
Member: UDP-N-acetylmuramate--L-alanine ligase, gene murC (Rxyl_1492), UniProt Q1AVX4, EC 6.3.2.8
  UDP-N-acetyl-alpha-D-muramate + L-alanine + ATP = UDP-N-acetyl-alpha-D-muramoyl-L-alanine + ADP + phosphate + H(+) [RHEA:23372]
  Location: Cytoplasm
  Function: Cell wall formation.
  Evidence for the pathway: by sequence model
Member: UDP-N-acetylmuramoylalanine--D-glutamate ligase, gene murD (Rxyl_1495), UniProt Q1AVX1, EC 6.3.2.9
  UDP-N-acetyl-alpha-D-muramoyl-L-alanine + D-glutamate + ATP = UDP-N-acetyl-alpha-D-muramoyl-L-alanyl-D-glutamate + ADP + phosphate + H(+) [RHEA:16429]
  Location: Cytoplasm
  Evidence for the pathway: by sequence model
Member: UDP-N-acetylglucosamine--N-acetylmuramyl-(pentapeptide) pyrophosphoryl-undecaprenol N-acetylglucosamine transferase, gene murG (Rxyl_1493), UniProt Q1AVX3, EC 2.4.1.227
  di-trans,octa-cis-undecaprenyl diphospho-N-acetyl-alpha-D-muramoyl-L-alanyl-D-glutamyl-meso-2,6-diaminopimeloyl-D-alanyl-D-alanine + UDP-N-acetyl-alpha-D-glucosamine = di-trans,octa-cis-undecaprenyl diphospho-[N-acetyl-alpha-D-glucosaminyl-(1->4)]-N-acetyl-alpha-D-muramoyl-L-alanyl-D-glutamyl-meso-2,6-diaminopimeloyl-D-alanyl-D-alanine + UDP + H(+) [RHEA:31227]
  Location: Cell membrane; Peripheral membrane protein; Cytoplasmic side
  Function: Cell wall formation. Catalyzes the transfer of a GlcNAc subunit on undecaprenyl-pyrophosphoryl-MurNAc-pentapeptide (lipid intermediate I) to form undecaprenyl-pyrophosphoryl-MurNAc-(pentapeptide)GlcNAc (lipid intermediate II).
  Evidence for the pathway: by sequence model
